Pathway: enterobacterial common antigen biosynthesis
Organism: Yersinia pestis bv. Antiqua (strain Nepal516)

Class: Bacterial outer membrane biogenesis

Member: TDP-N-acetylfucosamine:lipid II N-acetylfucosaminyltransferase, gene wecF (YPN_0106), UniProt Q1CNJ1, EC 2.4.1.325
  beta-D-ManNAcA-(1->4)-alpha-D-GlcNAc-di-trans,octa-cis-undecaprenyl diphosphate + dTDP-4-acetamido-4,6-dideoxy-alpha-D-galactose = alpha-D-FucNAc4-(1->4)-beta-D-ManNAcA-(1->4)-D-GlcNAc-undecaprenyl diphosphate + dTDP + H(+) [RHEA:28759]
  Location: Cell inner membrane; Peripheral membrane protein
  Evidence for the pathway: by sequence model
Member: UDP-N-acetyl-D-mannosaminuronic acid transferase, gene wecG (YPN_0108), UniProt Q1CNI9, EC 2.4.1.180
  UDP-N-acetyl-alpha-D-mannosaminouronate + N-acetyl-alpha-D-glucosaminyl-di-trans,octa-cis-undecaprenyl diphosphate = beta-D-ManNAcA-(1->4)-alpha-D-GlcNAc-di-trans,octa-cis-undecaprenyl diphosphate + UDP + H(+) [RHEA:28366]
  Evidence for the pathway: by sequence model
Member: Probable ECA polymerase, gene wzyE (YPN_0107), UniProt Q1CNJ0
  Location: Cell inner membrane; Multi-pass membrane protein
  Function: Probably involved in the polymerization of enterobacterial common antigen (ECA) trisaccharide repeat units.
  Evidence for the pathway: by sequence model
